ATAC complex, GCN5-linked
Homo sapiens, CORUM

Synonyms: Histone acetyltransferase (HAT) complex ATAC
Functions: nucleus; histone H3K14 acetyltransferase activity
Cell line: HeLa cells
Purification: anti bait coimmunoprecipitation; tandem affinity purification
Reference: PMID 26468280

Subunits (10):
- TADA3 (transcriptional adaptor 3): Transcriptional adapter 3
- SGF29 (SAGA complex associated factor 29): SAGA-associated factor 29
- KAT14 (lysine acetyltransferase 14): Cysteine-rich protein 2-binding protein
- ZZZ3 (zinc finger ZZ-type containing 3): ZZ-type zinc finger-containing protein 3
- DR1 (down-regulator of transcription 1): Protein Dr1
- TADA2A (transcriptional adaptor 2A): Transcriptional adapter 2-alpha
- MBIP (MAP3K12 binding inhibitory protein 1): MAP3K12-binding inhibitory protein 1
- YEATS2 (YEATS domain containing 2): YEATS domain-containing protein 2
- WDR5 (WD repeat domain 5): WD repeat-containing protein 5
- KAT2A (lysine acetyltransferase 2A): Histone acetyltransferase KAT2A
